Kinetic measurements of one enzymatic reaction
Staphylococcus aureus: enoyl-[acyl-carrier-protein] reductase (NADPH, A-specific) (EC 1.3.1.39), fabI (Q2FZQ3). Source: Discovery of aminopyridine-based inhibitors of bacterial enoyl-ACP reductase (FabI) (PMID 12109908).
  reverse direction; inhibited by Triclosan
  reverse direction; inhibited by N,4-Dimethyl-N-(1-methyl-1H-indol-2-ylmethyl)-3-oxo-2,3,4,5-tetrahydro-1H-1,4-benzodiazepine-7-carboxamide
  reverse direction; inhibited by 3-[(N-Acetyl-N-methylamino)methyl]-4-amino-N-methyl-N-(1-methyl-1H-indol-2-ylmethyl)benzamide
  reverse direction; inhibited by 3-[(N-Acetyl-N-methylamino)methyl]-N-methyl-N-(1-methyl-1H-indol-2-ylmethyl)benzamide
  reverse direction; inhibited by 4-Amino-N-methyl-N-(1-methyl-1H-indol-2-ylmethyl)-benzamide
  reverse direction; inhibited by (E)-3-(2-Aminopyrimidin-5-yl)-N-methyl-N-(1-methyl-1H-indol-2-ylmethyl)acrylamide
  reverse direction; inhibited by 6-Amino-N-methyl-N-(1-methyl-1H-indol-2-yl)nicotinamide
  reverse direction; inhibited by (E)-N-Methyl-N-(1-methyl-1H-indol-2-ylmethyl)-3-(pyridin-3-yl)acrylamide
  reverse direction; inhibited by 2-[(Carbomethoxy)methyl]-N,4-dimethyl-N-(1-methyl-1H-indol-2-ylmethyl)-3-oxo-2,3,4,5-tetrahydro-1H-1,4-benzodiazepine-7-carboxamide
Staphylococcus aureus: enoyl-[acyl-carrier-protein] reductase (NADPH, A-specific) (EC 1.3.1.39), fabI (Q2FZQ3). Source: Indole naphthyridinones as inhibitors of bacterial enoyl-ACP reductases FabI and FabK (PMID 12699381).
  reverse direction; inhibited by (2E)-3-(6-Aminopyridin-3-yl)-N-methyl-N-[(1-methyl-1H-indol-2-yl)methyl]prop-2-enamide
  reverse direction; inhibited by (2E)-3-(6-Amino-5-methylpyridin-3-yl)-N-methyl-N-[(1-methyl-1H-indol-2-yl)methyl]prop-2-enamide
  reverse direction; inhibited by (E)-N-Methyl-N-[(1-methyl-1H-indol-2-ylmethyl)]-3-(5,6,7,8-tetrahydro-1,8-naphthyridin-3-yl)acrylamide
  reverse direction; inhibited by (2E)-3-(6-Acetamidopyridin-3-yl)-N-methyl-N-[(1-methyl-1H-indol-2-yl)methyl]prop-2-enamide
  reverse direction; inhibited by (E)-3-(6-Acetylamino-5-methylpyridin-3-yl)-N-methylN-(1-methyl-1H-indol-2-ylmethyl)acrylamide
  reverse direction; inhibited by (E)-N-Methyl-N-(1-methyl-1H-indol-2-ylmethyl)-3-(7-oxo-5,6,7,8-tetrahydro-1,8-naphthyridin-3-yl)acrylamide
  reverse direction; inhibited by (E)-N-Methyl-N-(1-methyl-1H-indol-3-ylmethyl)-3-(7-oxo-5,6,7,8-tetrahydro-1,8-naphthyridin-3-yl)acrylamide
  reverse direction; inhibited by (E)-N-Methyl-N-(2-methyl-1H-indol-3-ylmethyl)-3-(7-oxo-5,6,7,8-tetrahydro-1,8-naphthyridin-3-yl)acrylamide
  reverse direction; inhibited by (E)-N-(1,2-Dimethyl-1H-indol-3-ylmethyl)-N-methyl-3-(7-oxo-5,6,7,8-tetrahydro-1,8-naphthyridin-3-yl)acrylamide
  reverse direction; inhibited by (E)-N-Methyl-3-(7-oxo-5,6,7,8-tetrahydro-1,8-naphthyridin-3-yl)-N-(1,2,7-trimethyl-1H-indol-3-ylmethyl)acrylamide
  reverse direction; inhibited by Triclosan
Staphylococcus aureus: enoyl-[acyl-carrier-protein] reductase (NADPH, A-specific) (EC 1.3.1.39), fabI (Q2FZQ3). Source: Mechanism and inhibition of saFabI, the enoyl reductase from Staphylococcus aureus (PMID 18335995).
  reverse direction; rate law Michaelis-Menten; recombinant; pH 7.8, 25 °C; Km(But-2-enoyl-[acyl-carrier protein]) 1.15e-05 ± 2e-06 M, kcat 0.1933 ± 0.01833 s^-1, concentration(NADPH) 0.0003 M, kcat/Km(But-2-enoyl-[acyl-carrier protein]) 1.833e+04 ± 3333 M^-1 s^-1, concentration(unknown compound) 5e-08 M
Vibrio cholerae: enoyl-[acyl-carrier-protein] reductase (NADH) (EC 1.3.1.9), fabV (Q9KRA3). Source: Vibrio cholerae FabV defines a new class of enoyl-acyl carrier protein reductase (PMID 18032386).
  reverse direction; recombinant; 37 °C; concentration(But-2-enoyl-[acyl-carrier protein]) 8e-05 M, concentration(unknown compound) 2.61e-12 M, Km(NADPH) 0.003043 ± 0.001713 M

Reaction: NADP+ + Butyryl-[acp] <-> H+ + NADPH + But-2-enoyl-[acyl-carrier protein] (SABIO-RK)